MNXR114564: xylostasin:NADP+ 3''-oxidoreductase

Reaction: 3''-Oxoribostamycin (MNXM164182) + H(+) (MNXM1) + NADPH (MNXM738702) = Xylostasin (MNXM169424) + NADP(+) (MNXM5)
Mass and charge balanced.
Compounds:
- 3''-Oxoribostamycin (MNXM164182; keggC:C21176), C17H32N4O10, charge 0, SMILES NC[C@H]1O[C@H](O[C@H]2[C@H](O[C@@H]3O[C@H](CO)C(=O)[C@H]3O)[C@@H](O)[C@H](N)C[C@@H]2N)[C@H](N)[C@@H](O)[C@@H]1O
- H(+) (MNXM1; mnx:PROTON), H, charge 1, SMILES [H+]
- NADPH (MNXM738702; chebi:57783), C21H26N7O17P3, charge -4, SMILES NC(=O)C1=CN([C@@H]2O[C@H](COP(=O)([O-])OP(=O)([O-])OC[C@H]3O[C@@H](N4C=NC5=C4N=CN=C5N)[C@H](OP(=O)([O-])[O-])[C@@H]3O)[C@@H](O)[C@H]2O)C=CC1
- Xylostasin (MNXM169424; chebi:81199), C17H34N4O10, charge 0, SMILES NC[C@H]1O[C@H](O[C@H]2[C@H](O[C@@H]3O[C@H](CO)[C@H](O)[C@H]3O)[C@@H](O)[C@H](N)C[C@@H]2N)[C@H](N)[C@@H](O)[C@@H]1O
- NADP(+) (MNXM5; chebi:58349), C21H25N7O17P3, charge -3, SMILES NC(=O)C1=CC=C[N+]([C@@H]2O[C@H](COP(=O)([O-])OP(=O)([O-])OC[C@H]3O[C@@H](N4C=NC5=C4N=CN=C5N)[C@H](OP(=O)([O-])[O-])[C@@H]3O)[C@@H](O)[C@H]2O)=C1
EC numbers: 1.1.1.-

The same reaction in each source database:
- KEGG R11266 (xylostasin:NADP+ 3''-oxidoreductase): 3''-Oxoribostamycin + NADPH + H+ <=> Xylostasin + NADP+
